EC 3.4.18.1: cathepsin X

Reaction catalysed:
- Release of C-terminal amino acid residues with broad specificity, but lacks action on C-terminal proline. Shows weak endopeptidase activity
Other names: acid carboxypeptidase; cathepsin B2; cathepsin IV; cathepsin Z; cysteine-type carboxypeptidase; lysosomal carboxypeptidase B
Comments:
- Deamidates Z-Arg-NH2, but shows no action on the arylamide derivatives.
- Inhibited by thiol-blocking reagents.
- Belongs to peptidase family C1.
Class: Hydrolases (EC 3.-.-.-) > Acting on peptide bonds (peptidases) (EC 3.4.-.-) > Cysteine-type carboxypeptidases (EC 3.4.18.-)

Swiss-Prot proteins (6 in 6 organisms):
- Bos taurus (Bovine): CTSZ (P05689)
- Caenorhabditis elegans: cpz-1 (G5EGP8)
- Homo sapiens (Human): CTSZ (Q9UBR2)
- Mus musculus (Mouse): Ctsz (Q9WUU7)
- Onchocerca volvulus: cpz (Q6PN98)
- Rattus norvegicus (Rat): Ctsz (Q9R1T3)
